HssR regulon
Staphylococcus carnosus subsp. carnosus TM300, RegPrecise 3

Biological process: Heme efflux
Effector: HssS, sensor histidine kinase (heme)
Regulator family: OmpR
Regulator locus tag: Sca_1863
Regulog: HssR - Staphylococcaceae
Regulator type: Transcription factor
Regulation mode: activator
Size: 2 genes in 1 operons
Method: comparative genomics reconstruction; positions are relative to the first gene's start codon

Regulated operons:
Operon hrtB-hrtA
  Site: GTTCATATT-(2)-GTTCATATA at -66 (score 9.6)
  hrtB (Sca_1862): heme ABC transporter, permease protein
  hrtA (Sca_1861): heme ABC transporter, ATP-binding protein
